Text mining of the figure suggests these Homo sapiens genes: MTTP, GSTK1, GSTM3, ABCG5, ABCG8, NPC1L1, CD36, ACAT2, ACOT1, ACAA2, ACOT2

Caption: Schematic of fatty acid β-oxidation, oxidative stress response and cholesterol absorption processes in the enterocytes of mouse. The main cholesterol importer NPC1L1 and the cholesterol exporters ABCG5/G8 are located at the apical membrane of enterocytes and facilitate the uptake of cholesterol across the brush border membrane. ACAT2 esterifies the absorbed cholesterol, and MTTP transfers triglycerides and cholesteryl esters to ApoB48 in the smooth ER. The nascent chylomicrons leave the ER, are secreted through the Golgi complex to the basolateral side of the enterocyte and reach the venous circulation through lymphatic vessels. In addition to the chylomicron pathway, a significant portion of intestinal xanthophylls are absorbed through an ABCA1/ApoA1 pathway and may be preferentially delivered to some tissues. The absorption of dietary cholesterol through the apical membrane into enterocytes is associated with β-oxidation and/or oxidative stress response. NPC1L1: Niemann-Pick C1 like-1; ABCG5/G8: ATP-binding cassette transporter G5/G8; CD36: cluster of differentiation 36; apoB48: apolipoprotein B48; MTTP: microsomal triglyceride transfer protein; ACAT2: acyl-coenzyme A cholesterol acyltransferase 2; ER: endoplasmic reticulum; Golgi: Golgi apparatus; ABCA1: ATP-binding cassette transporter A1; HDL: high-density lipoprotein; AOX: acyl-CoA oxidase; ACOT1/2: acyl-CoA thioesterase 1/2; ACAA2: acetyl-CoA acyltransferase 2; GSTK1: glutathione S-transferase kappa 1; GSTM3: glutathione S-transferase mu 3; GSST: glutathione S-transferase theta; OS: oxidative stress; PPARα: peroxisome proliferator-activated receptor α; FXR: farnesoid X receptor; ASBT: apical sodium-dependent bile acid transporter; SHP: short heterodimer partner.
Paper: Abnormality of intestinal cholesterol absorption in ApcMin/+ mice with colon cancer cachexia. Biao Yu, et al. Int J Clin Exp Pathol. 2019;12(3):759-767. PMC6945172, F5
Pathway figure: Schematic of fatty acid Beta-oxidation, oxidative stress response and cholesterol absorption processes in the enterocytes of mouse
